Toxin-antitoxin biofilm protein TabA (tabA, b4252, UniProt P0AF96)

Organism: Escherichia coli K-12 MG1655
General function: single-species biofilm formation
Specific function: Influences biofilm formation. Represses fimbria genes in 8 hours biofilms. May act in response to the combined activity of several toxin-antitoxin (TA) systems.

Gene Ontology:
Function: single-species biofilm formation